PLA2G1B (Homo sapiens): relations recorded in Comparative Toxicogenomics Database
Pathway Commons computed the links between genes from records about chemicals. Many just mean that two genes share a chemical or a treatment in the cited papers.

PLA2G1B changes the state of ALG2 [PMID 15528384, 18997320]; ALOX5 [PMID 7577949, 15528384]; ALPP [PMID 15528384, 16815919]; ANXA5 [PMID 11578147, 15528384, 16076491]; AOC1 [PMID 12072962, 15528384]; BID [PMID 15528384, 19284563]; CALM1 [PMID 15381065, 15528384, 15628869]; CAPN1 [PMID 15528384, 31398423]; CASR [PMID 15528384]; CDK5R1 [PMID 15528384, 18242949]; CP [PMID 15528384, 17242517]; F8 [PMID 11513607, 15528384]; GABBR1 [PMID 15528384, 15627515]; GABBR2 [PMID 15528384, 15627515]; GAST [PMID 9277405, 15528384]; IL1B [PMID 15528384, 21320518]; IL2 [PMID 15528384, 21320518]; ITGB1BP2 [PMID 15528384, 23184943]; ITIH1 [PMID 15528384, 16768462]; ITIH2 [PMID 15528384, 16768462]; MARCO [PMID 15528384, 18836211]; MGP [PMID 15528384, 18369157]; MMP2 [PMID 15528384, 22314268]; MMP9 [PMID 15528384, 22314268]; OCLN [PMID 11054866, 15528384].
PLA2G1B changes the state of PCDH19 [PMID 15528384, 18469813]; PRL [PMID 6197504, 15528384]; PRLR [PMID 6197504, 15528384]; PTK2 [PMID 10640419, 11054866, 15528384, 29803841]; RYR1 [PMID 15381065, 15528384, 15628869]; S100A13 [PMID 15528384, 16766622]; S100A2 [PMID 15528384, 17239974]; S100A8 [PMID 15528384, 17050004]; S100A9 [PMID 15528384, 17050004]; SOD1 [PMID 15528384]; SUGT1 [PMID 15528384, 23184943]; TJP1 [PMID 11054866, 15528384]; TNFAIP6 [PMID 15528384, 16768462]; TNNC1 [PMID 15528384, 18212018]; UMOD [PMID 15528384, 35263610]; WNT5A [PMID 15528384, 24658506].
PLA2G1B controls expression of CXCL8.
PLA2G1B controls production of Ca ++ [PMID 15528384].
PLA2G1B is affected by 2,3,7,8-tetrachlorodibenzodioxine [PMID 11007951]; 2-(2-amino-3-methoxyphenyl)chromen-4-one [PMID 15528384]; Arsenic Trioxide [PMID 20458559]; Flavonoids analog [PMID 37167442]; N-methyl-4-phenylpyridinium; O-methyleugenol [PMID 32234424]; U0126 [PMID 12710931]; aflatoxin B1 [PMID 22100608]; all-trans-retinoic acid [PMID 7909661]; benzo[a]pyrene [PMID 22300585, 27901495, 32234424]; bisphenol A [PMID 31601247]; cycloheximide [PMID 11007951]; dexamethasone [PMID 7909661, 15528384]; dimethyl sulfoxide [PMID 7909661]; ethylene glycol bis(2-aminoethyl)tetraacetic acid [PMID 15528384]; paracetamol [PMID 29067470]; perfluorononanoic acid [PMID 32588087]; propanal [PMID 26079696]; pyrrolidine dithiocarbamate [PMID 15528384]; sodium arsenite [PMID 29301061, 29361514]; sulfasalazine [PMID 15528384]; vanadyl sulfate [PMID 16330358].